EC 2.3.1.B34: [protein]-L-lysine N-acetyltransferase (BRENDA)
Reaction: acetyl-CoA + [an AMP-forming acyl-CoA synthase]-L-lysine = CoA + [an AMP-forming acyl-CoA synthase]-N6-acetyl-L-lysine
Class: Transferases > Acyltransferases > Transferring groups other than aminoacyl groups
Synonyms: AcuA, ArtC, GCN5-related N-acetyltransferase, KAT, Micau_1670, Mxan_3215, Pat, PatA, protein acetyltransferase, SACE_5148, SSPG_01886

Tucker, A.C.; Escalante-Semerena, J.C. Acetoacetyl-CoA synthetase activity is controlled by a protein acetyltransferase with unique domain organization in Streptomyces lividans (2013), Mol. Microbiol., 87, 152-167.
Organisms: Streptomyces lividans, Streptomyces lividans TK24
Natural substrates and products: acetyl-CoA + [AacS]-L-Lys617 -> CoA + [AacS]-Nepsilon-acetyl-L-Lys617 (substrate acetoacetyl-CoA synthase AACS. Acetylation occurs at active site residue Lys617) [Streptomyces lividans, Streptomyces lividans TK24]
Function: physiological function (enzyme PatA acetylates acetoacetyl-CoA synthase AacS at the active-site residue Lys617 and acetylation inactivates AacS. Acetylated AacS is deacetylated by a sirtuin-type protein deacetylase) [Streptomyces lividans]
Names used: PatA [Streptomyces lividans]; SSPG_01886 [Streptomyces lividans]

Crosby, H.A.; Escalante-Semerena, J.C. The acetylation motif in AMP-forming Acyl coenzyme A synthases contains residues critical for acetylation and recognition by the protein acetyltransferase pat of Rhodopseudomonas palustris (2014), J. Bacteriol., 196, 1496-1504.
Organisms: Rhodopseudomonas palustris
Natural substrates and products: acetyl-CoA + [BtyA]-L-Lys -> CoA + [BtyA]-N6-acetyl-L-Lys (substrate is a AMP-forming acyl-CoA synthase, acetylation occurs at the catalytic lysine residue); acetyl-CoA + [DcaA]-L-Lys -> CoA + [DcaA]-N6-acetyl-L-Lys (substrate is a AMP-forming acyl-CoA synthase, acetylation occurs at the catalytic lysine residue); acetyl-CoA + [DcaB]-L-Lys -> CoA + [DcaB]-N6-acetyl-L-Lys (substrate is a AMP-forming acyl-CoA synthase, acetylation occurs at the catalytic lysine residue); acetyl-CoA + [DcaC]-L-Lys -> CoA + [DcaC]-N6-acetyl-L-Lys (substrate is a AMP-forming acyl-CoA synthase, acetylation occurs at the catalytic lysine residue); acetyl-CoA + [LcsB mutant L500V]-L-Lys -> CoA + [LcsB mutant L500V]-N6-acetyl-L-Lys (wild-type AMP-forming acyl-CoA synthase LcsB is not a substrate, acetylation of mutant L500V occurs at the catalytic lysine residue); acetyl-CoA + [PimA]-L-Lys534 -> CoA + [PimA]-N6-acetyl-L-Lys534 (substrate is a AMP-forming acyl-CoA synthase; product: alanine substitutions at residues Pro528, Arg529, Thr530, Val532, and Gly533 of PimA result in variants that are acetylated less than 50% relative to the wild-type protein. C-terminal to the acetylation site, alanine substitutions at residues Arg537, Leu540, and Arg541 yield variants that also showed less than 50% of wild-type acetylation); acetyl-CoA + [VcsA]-L-Lys -> CoA + [VcsA]-N6-acetyl-L-Lys (substrate is a AMP-forming acyl-CoA synthase, acetylation occurs at the catalytic lysine residue); enzyme inactivates AMP-forming acyl-CoA synthases by acetylating the epsilon-amino group of a conserved, catalytic lysine residue. Substrate recognition motif is PK/RTXS/T/V/NGKX2K/R. The first residue, threonine, is located 4 amino acids upstream of the acetylation site. The second residue can be S/T/V/N and is located two positions upstream of the acetylation site. No substrate: long-chain acyl-CoA synthase B
Names used: Pat; protein acetyltransferase

Liu, X.X; Liu, W.B.; Ye, B.C. Regulation of a protein acetyltransferase in Myxococcus xanthus by the coenzyme NADP (2015), J. Bacteriol., 198, 623-632.
Organisms: Myxococcus xanthus
Protein: MXAN_3215 (Q1D7F7)
Substrates and products: acetyl-CoA + [acetyl coenzyme A synthase Mxan_2570]-L-lysine622 -> CoA + N-acetyl-[acetyl coenzyme A synthase Mxan_2570]-L-lysine622
Inhibitors (-): NADP+ (NADP+ negatively regulates an acetyltransferase Mxan_3215, at physiologic concentrations. The enzyme possesses an NAD(P)-binding domain fused to the Gcn5-type N-acetyltransferase domain. NADP+ binding has strong effects on enzyme activity. The Gly11 residue of Mxan_3215 plays an important role in NADP+ binding)
Variants: G11A (regulation by NADP+ is abolished); G9A (mutation does no affect regulation of activity by NADP+)
Names used: ArtC; Mxan_3215

Xu, J.Y.; You, D.; Leng, P.Q.; Ye, B.C. Allosteric regulation of a protein acetyltransferase in Micromonospora aurantiaca by the amino acids cysteine and arginine (2014), J. Biol. Chem., 289, 27034-27045.
Organisms: Micromonospora aurantiaca, Micromonospora aurantiaca ATCC 27029
Protein: D9SZU3 [Micromonospora aurantiaca, Micromonospora aurantiaca ATCC 27029]
Natural substrates and products: acetyl-CoA + [Micau_0428]-L-Lys619 -> CoA + [Micau_0428]-N6-acetyl-L-Lys619 (substrate is acetyl-CoA synthase Micau_0428. substrate mutant K619 is not acetylated) [Micromonospora aurantiaca, Micromonospora aurantiaca ATCC 27029]
Activators (+): L-arginine (stimulates the activity via conformational changes that occur upon binding to the amino acid-binding-domain) [Micromonospora aurantiaca]; L-cysteine (stimulates the activity via conformational changes that occur upon binding to the amino acid-binding-domain) [Micromonospora aurantiaca]
Names used: GCN5-related N-acetyltransferase [Micromonospora aurantiaca]; KAT [Micromonospora aurantiaca]; Micau_1670 [Micromonospora aurantiaca]

Jeffers, V.; Gao, H.; Checkley, L.A.; Liu, Y.; Ferdig, M.T.; Sullivan, W.J. Garcinol inhibits GCN5-mediated lysine acetyltransferase activity and prevents replication of the parasite Toxoplasma gondii (2016), Antimicrob. Agents Chemother., 60, 2164-2170 .
Organisms: Bacillus subtilis, Bacillus subtilis 168, Salmonella enterica subsp. enterica serovar Typhimurium, Salmonella enterica subsp. enterica serovar Typhimurium ATCC 700720, Salmonella enterica subsp. enterica serovar Typhimurium SGSC1412, Staphylococcus aureus, Staphylococcus aureus HG001
Protein: acuA (P39065) [Bacillus subtilis, Bacillus subtilis 168]; pat (Q8ZMX2) [Salmonella enterica subsp. enterica serovar Typhimurium, Salmonella enterica subsp. enterica serovar Typhimurium ATCC 700720, Salmonella enterica subsp. enterica serovar Typhimurium SGSC1412]; A0A0D3Q886 [Staphylococcus aureus, Staphylococcus aureus HG001]
Natural substrates and products: acetyl-CoA + [AcsA]-L-Lys -> CoA + [AcsA]-N6-acetyl-L-Lys (AcsA is the AMP-forming acetyl-CoA synthetase from Staphylococcus aureus (SaAcs)) [Staphylococcus aureus, Staphylococcus aureus HG001]; acetyl-CoA + [BsAcsA]-L-Lys -> CoA + [BsAcsA]-N6-acetyl-L-Lys (BsAcsA is the AMP-forming acetyl-CoA synthetase from Bacillus subtilis) [Bacillus subtilis, Bacillus subtilis 168]; acetyl-CoA + [SeAcs]-L-Lys -> CoA + [SeAcs]-N6-acetyl-L-Lys (SeAcs is the AMP-forming acetyl-CoA synthetase from Salmonella enterica (SeAcs)) [Salmonella enterica subsp. enterica serovar Typhimurium, Salmonella enterica subsp. enterica serovar Typhimurium SGSC1412, Salmonella enterica subsp. enterica serovar Typhimurium ATCC 700720]; propionyl-CoA + [AcsA]-L-Lys -> CoA + [AcsA]-N6-propionyl-L-Lys (AcsA is AMP-forming acetyl-CoA synthetase from Staphylococcus aureus (SaAcs)) [Staphylococcus aureus]; succinyl-CoA + [AcsA]-L-Lys -> CoA + [AcsA]-N6-succinyl-L-Lys (AcsA is AMP-forming acetyl-CoA synthetase from Staphylococcus aureus (SaAcs). AcuA is the first documented case of a bacterial GNAT capable of succinylation) [Staphylococcus aureus]
Substrates and products: acetyl-CoA + [AcsA]-L-Lys -> CoA + [AcsA]-N6-acetyl-L-Lys (AcsA is AMP-forming acetyl-CoA synthetase from Staphylococcus aureus (SaAcs), lysine residue K546 is acetylated) [Staphylococcus aureus, Staphylococcus aureus HG001]; acetyl-CoA + [AcsA]-L-Lys -> CoA + [SaAcsA]-N6-acetyl-L-Lys (SaAcsA is AMP-forming acetyl-CoA synthetase from Staphylococcus aureus, lysine residue K546 is acetylated) [Bacillus subtilis, Bacillus subtilis 168]; acetyl-CoA + [BsAcsA]-L-Lys -> CoA + [BsAcsA]-N6-acetyl-L-Lys (BsAcsA is the AMP-forming acetyl-CoA synthetase from Bacillus subtilis(BsAcsA)) [Staphylococcus aureus, Staphylococcus aureus HG001]; acetyl-CoA + [SeAcs]-L-Lys -> CoA + [SeAcs]-N6-acetyl-L-Lys (SeAcs is the AMP-forming acetyl-CoA synthetase from Salmonella enterica (SeAcs)) [Staphylococcus aureus, Staphylococcus aureus HG001]; acetyl-CoA + [SeAcs]-L-Lys -> CoA + [SeAcs]-N6-acetyl-L-Lys (SeAcs is AMP-forming acetyl-CoA synthetase from Salmonella enterica) [Bacillus subtilis, Bacillus subtilis 168]; enzyme BsAcuA acetylates BsAcsA and also SaAcsA from Staphylococcus aureus, as well as SeAcs from Salmonella enterica [Bacillus subtilis, Bacillus subtilis 168]; enzyme SePat acetylates SeAcs, but it fails to acetylate AMP-forming acetyl-CoA synthetase from Staphylococcus aureus (SaAcs) and Bacillus subtilis (BsAcsA) [Salmonella enterica subsp. enterica serovar Typhimurium, Salmonella enterica subsp. enterica serovar Typhimurium SGSC1412, Salmonella enterica subsp. enterica serovar Typhimurium ATCC 700720]; no activity with AcsA substrate mutants SaAcsK546A, SaAcsK546R, and SaAcsK546Q by SaAcuA. SaAcuA does not acetylate any of the K546 variants. Malonyl-CoA is a poor substrate of SaAcuA [Staphylococcus aureus, Staphylococcus aureus HG001]; propionyl-CoA + [AcsA]-L-Lys -> CoA + [AcsA]-N6-propionyl-L-Lys (AcsA is AMP-forming acetyl-CoA synthetase from Staphylococcus aureus (SaAcs), lysine residue K546 is propionylated) [Staphylococcus aureus]; succinyl-CoA + [AcsA]-L-Lys -> CoA + [AcsA]-N6-succinyl-L-Lys (AcsA is AMP-forming acetyl-CoA synthetase from Staphylococcus aureus (SaAcs). AcuA is the first documented case of a bacterial GNAT capable of succinylation, lysine residue K546 is succinylated) [Staphylococcus aureus]
Cofactors: acetyl-CoA [Staphylococcus aureus, Salmonella enterica subsp. enterica serovar Typhimurium, Bacillus subtilis]; propionyl-CoA [Staphylococcus aureus]; succinyl-CoA [Staphylococcus aureus]
Function: evolution (enzyme BsAcsA is a GCN5-related N-acetyltransferase and belongs to the GCN5-related N-acetyltransferase (GNAT) protein superfamily (PF00583), all sharing a core catalytic domain despite low sequence homology. BsAcuA is a type-IV bGNAT enzyme) [Bacillus subtilis]; evolution (enzyme SaAcuA is a GCN5-related N-acetyltransferase and belongs to the GCN5-related N-acetyltransferase (GNAT) protein superfamily (PF00583), all sharing a core catalytic domain despite low sequence homology. SaAcuA is a type-IV bGNAT enzyme) [Staphylococcus aureus]; evolution (enzyme SePat is a GCN5-related N-acetyltransferase and belongs to the GCN5-related N-acetyltransferase (GNAT) protein superfamily (PF00583), all sharing a core catalytic domain despite low sequence homology. SePat is a two-domain bGNAT that belongs to type I) [Salmonella enterica subsp. enterica serovar Typhimurium]; metabolism (inactive SaAcsAc is deacetylated (hence reactivated) by the NAD+-dependent (class III) sirtuin protein deacetylase (hereafter SaCobB). In vivo and in vitro evidence show that SaAcuA and SaCobB modulate the level of SaAcs activity in Staphylococcus aureus) [Staphylococcus aureus]; physiological function (role of lysine acylation in metabolism is the acetyl-coenzyme A synthetase (Acs) enzyme, overview. In prokaryotic and eukaryotic cells alike, Acs activity is downregulated by acetylation and reactivated by deacetylation. Proteins belonging to the bacterial GCN5-related N-acetyltransferase (bGNAT) superfamily acetylate the epsilon amino group of an active site lysine, inactivating Acs) [Salmonella enterica subsp. enterica serovar Typhimurium, Bacillus subtilis]; physiological function (role of lysine acylation in metabolism is the acetyl-coenzyme A synthetase (Acs) enzyme, overview. In prokaryotic and eukaryotic cells alike, Acs activity is downregulated by acetylation and reactivated by deacetylation. Proteins belonging to the bacterial GCN5-related N-acetyltransferase (bGNAT) superfamily acetylate the epsilon amino group of an active site lysine, inactivating Acs. Acs from Staphylococcus aureus (SaAcs) activates acetate and weakly activates propionate, but does not activate organic acids longer than C3 or dicarboxylic acids (e.g. butyrate, malonate and succinate). SaAcs activity is regulated by AcuA (SaAcuA), a type-IV bGNAT. SaAcuA can acetylate or propionylate SaAcs reducing its activity by over 90% and 95% respectively. SaAcuA also succinylated SaAcs, but this is less effective in AcsA inhibition than acetylation or propionylation of AcsA. Malonyl-CoA leads to only a slight inhibition of AcsA activity) [Staphylococcus aureus]
Names used: acetoin utilization protein (UniProt) [Staphylococcus aureus, Bacillus subtilis]; AcuA [Staphylococcus aureus, Bacillus subtilis]; BsAcuA [Bacillus subtilis]; Pat [Salmonella enterica subsp. enterica serovar Typhimurium]; peptidyl-lysine N-acetyltransferase (UniProt) [Salmonella enterica subsp. enterica serovar Typhimurium]; SaAcuA [Staphylococcus aureus]; SePat [Salmonella enterica subsp. enterica serovar Typhimurium]; type-I bGNAT [Salmonella enterica subsp. enterica serovar Typhimurium]; type-IV bGNAT [Staphylococcus aureus, Bacillus subtilis]

Favrot, L.; Blanchard, J.; Vergnolle, O. Bacterial GCN5-related N-acetyltransferases from resistance to regulation (2016), Biochemistry, 55, 989-1002 .
Organisms: Bacillus subtilis, Bacillus subtilis 168, Mycobacterium tuberculosis, Mycobacterium tuberculosis ATCC 25618, Mycobacterium tuberculosis H37Rv, Mycolicibacterium smegmatis, Mycolicibacterium smegmatis ATCC 700084, Mycolicibacterium smegmatis mc(2)155, Rhodopseudomonas palustris, Streptomyces coelicolor, Streptomyces lividans, Salmonella enterica subsp. enterica serovar Typhimurium, Salmonella enterica subsp. enterica serovar Typhimurium ATCC 700720, Salmonella enterica subsp. enterica serovar Typhimurium SGSC1412
Protein: acuA (P39065) [Bacillus subtilis, Bacillus subtilis 168]; Rv0998 (O05581) [Mycobacterium tuberculosis, Mycobacterium tuberculosis ATCC 25618, Mycobacterium tuberculosis H37Rv]; MSMEG_5458 (A0R3F9) [Mycolicibacterium smegmatis, Mycolicibacterium smegmatis ATCC 700084, Mycolicibacterium smegmatis mc(2)155]; pat (Q8ZMX2) [Salmonella enterica subsp. enterica serovar Typhimurium, Salmonella enterica subsp. enterica serovar Typhimurium ATCC 700720, Salmonella enterica subsp. enterica serovar Typhimurium SGSC1412]
Natural substrates and products: acetyl-CoA + [AceA]-L-Lys -> CoA + [AceA]-N6-acetyl-L-Lys (ACS is Nepsilon-lysine-acetylated AcCoA synthase) [Salmonella enterica subsp. enterica serovar Typhimurium, Salmonella enterica subsp. enterica serovar Typhimurium SGSC1412, Salmonella enterica subsp. enterica serovar Typhimurium ATCC 700720]; acetyl-CoA + [AceK]-L-Lys -> CoA + [AceK]-N6-acetyl-L-Lys (ACS is isocitrate dehydrogenase kinase) [Salmonella enterica subsp. enterica serovar Typhimurium, Salmonella enterica subsp. enterica serovar Typhimurium SGSC1412, Salmonella enterica subsp. enterica serovar Typhimurium ATCC 700720]; acetyl-CoA + [ACS]-L-Lys -> CoA + [ACS]-N6-acetyl-L-Lys (ACS is AcCoA synthase, Nepsilon-lysine-acetylation) [Salmonella enterica subsp. enterica serovar Typhimurium, Salmonella enterica subsp. enterica serovar Typhimurium SGSC1412, Salmonella enterica subsp. enterica serovar Typhimurium ATCC 700720]; acetyl-CoA + [ACS]-L-Lys -> CoA + [ACS]-N6-acetyl-L-Lys (ACS is isocitrate lyase) [Salmonella enterica subsp. enterica serovar Typhimurium]; acetyl-CoA + [ACS]-L-Lys <=> CoA + [ACS]-N6-acetyl-L-Lys (ACS is Nepsilon-lysine-acetylated AcCoA synthase) [Rhodopseudomonas palustris, Streptomyces coelicolor]; acetyl-CoA + [ACS]-L-Lys -> CoA + [ACS]-N6-acetyl-L-Lys (ACS is Nepsilon-lysine-acetylated AcCoA synthase) [Streptomyces lividans, Mycobacterium tuberculosis, Mycolicibacterium smegmatis, Bacillus subtilis, Bacillus subtilis 168, Mycolicibacterium smegmatis ATCC 700084, Mycobacterium tuberculosis H37Rv, Mycobacterium tuberculosis ATCC 25618, Mycolicibacterium smegmatis mc(2)155]; SePat has been reported to acetylate several metabolic enzymes, including ACS, glyceraldehyde-3-phosphate dehydrogenase (GapA), isocitrate lyase (AceA), and isocitrate dehydrogenase kinase (AceK), and to propionylate propionyl-CoA synthetase (PprE) [Salmonella enterica subsp. enterica serovar Typhimurium, Salmonella enterica subsp. enterica serovar Typhimurium SGSC1412, Salmonella enterica subsp. enterica serovar Typhimurium ATCC 700720]; propionyl-CoA + [PprE]-L-Lys -> CoA + [PprE]-N6-propionyl-L-Lys (PprE is propionyl-CoA synthetase) [Salmonella enterica subsp. enterica serovar Typhimurium]
Substrates and products: acetyl-CoA + [GapA]-L-Lys -> CoA + [GapA]-N6-acetyl-L-Lys (ACS is glyceraldehyde-3-phosphate dehydrogenase) [Salmonella enterica subsp. enterica serovar Typhimurium]; the NDP-forming AcCoA domain is unable to produce acetyl-CoA from acetate, ATP, and CoA because the catalytic histidine, present e.g. in Escherichia coli PatZ, is replaced with an asparagine (N114) in SePat [Salmonella enterica subsp. enterica serovar Typhimurium, Salmonella enterica subsp. enterica serovar Typhimurium SGSC1412, Salmonella enterica subsp. enterica serovar Typhimurium ATCC 700720]
Cofactors: acetyl-CoA [Rhodopseudomonas palustris, Streptomyces coelicolor, Streptomyces lividans, Mycobacterium tuberculosis, Mycolicibacterium smegmatis, Salmonella enterica subsp. enterica serovar Typhimurium, Bacillus subtilis]; propionyl-CoA [Salmonella enterica subsp. enterica serovar Typhimurium]
Metals and ions: Mg2+ (required) [Mycobacterium tuberculosis, Mycolicibacterium smegmatis, Salmonella enterica subsp. enterica serovar Typhimurium]
Function: evolution (the enzyme belongs to the GCN5-related N-acetyltransferases family (GNAT) is an important family of proteins that includes more than 100000 members among eukaryotes and prokaryotes) [Rhodopseudomonas palustris, Streptomyces coelicolor, Streptomyces lividans, Mycobacterium tuberculosis, Mycolicibacterium smegmatis, Salmonella enterica subsp. enterica serovar Typhimurium, Bacillus subtilis]; metabolism (enzyme acetylation by Pat is reversed by deacetylase enzymes, including the NAD+-dependent sirtuin-like deacetylases, which allows for the rapid response and adaptation to new metabolic needs or physiological changes) [Rhodopseudomonas palustris, Streptomyces coelicolor, Streptomyces lividans, Mycobacterium tuberculosis, Mycolicibacterium smegmatis, Salmonella enterica subsp. enterica serovar Typhimurium]; metabolism (enzyme acetylation by Pat is reversed by deacetylase enzymes, including the NAD+-dependent sirtuin-like deacetylases, which allows for the rapid response and adaptation to new metabolic needs or physiological changes. The ACS gene and AcuABC operon are adjacent to each other, with AcuA functioning as the acetylase and AcuC as an NAD+-independent deacetylase) [Bacillus subtilis]; key determinants for protein substrate recognition and subsequent acetylation. In addition to the conserved PX4GK motif on the C-terminus of the ACS protein substrate, a trio of arginines located after the PX4GK motif also conserved in ACS homologues was shown to interact with a negative patch on Pat. Those complementary ionic interactions contribute to Pat substrate specificity [Streptomyces lividans, Salmonella enterica subsp. enterica serovar Typhimurium]; physiological function (protein acetyltransferase, Pat, catalyzes the acetylation at the apsilon-amino group of a lysine residue is a major post-translational protein regulation mechanism found in all kingdoms of life. ACS acetylation leads to enzyme inhibition) [Rhodopseudomonas palustris]; physiological function (protein acetyltransferase, Pat, catalyzes the acetylation at the epsilon-amino group of a lysine residue is a major post-translational protein regulation mechanism found in all kingdoms of life. ACS acetylation leads to enzyme inhibition) [Streptomyces coelicolor, Streptomyces lividans, Mycolicibacterium smegmatis]; physiological function (protein acetyltransferase, Pat, catalyzes the acetylation at the epsilon-amino group of a lysine residue is a major post-translational protein regulation mechanism found in all kingdoms of life. ACS acetylation leads to enzyme inhibition. Pat acetylates acetyl-CoA synthase at high intracellular concentrations of acetyl-CoA to prevent further increases in its concentration, maintain the acetate pool, and prevent unnecessary ATP hydrolysis) [Mycobacterium tuberculosis, Salmonella enterica subsp. enterica serovar Typhimurium]; physiological function (protein acetyltransferase, Pat, catalyzes the acetylation at the epsilon-amino group of a lysine residue is a major post-translational protein regulation mechanism found in all kingdoms of life. ACS acetylation leads to enzyme inhibition. Pat acetylates acetyl-CoA synthase at high intracellular concentrations of acetyl-CoA to prevent further increases in its concentration, maintain the acetate pool, and prevent unnecessary ATP hydrolysis. ACS activity is also post-translationally modified by GNAT protein acetyltransferase AcuA) [Bacillus subtilis]
Subunits: enzyme SePat enzyme is composed of two domains: a GNAT acetyltransferase domain at the C-terminus and a NDP-forming AcCoA synthetase domain at the N-terminus [Salmonella enterica subsp. enterica serovar Typhimurium]
Names used: acetoin utilization protein (UniProt) [Bacillus subtilis]; acetyltransferase Pat [Rhodopseudomonas palustris, Streptomyces coelicolor, Streptomyces lividans, Mycobacterium tuberculosis, Mycolicibacterium smegmatis]; AcuA [Rhodopseudomonas palustris, Streptomyces coelicolor, Streptomyces lividans, Mycobacterium tuberculosis, Mycolicibacterium smegmatis, Bacillus subtilis]; BsAcuA [Bacillus subtilis]; epsilonN-lysine acetyltransferase [Rhodopseudomonas palustris, Streptomyces coelicolor, Streptomyces lividans, Mycobacterium tuberculosis, Mycolicibacterium smegmatis]; MSMEG_5458 [Mycolicibacterium smegmatis]; Pat [Rhodopseudomonas palustris, Streptomyces coelicolor, Streptomyces lividans, Mycobacterium tuberculosis, Mycolicibacterium smegmatis, Salmonella enterica subsp. enterica serovar Typhimurium]; peptidyl-lysine N-acetyltransferase (UniProt) [Salmonella enterica subsp. enterica serovar Typhimurium]; Rv0998 [Mycobacterium tuberculosis]; SePat [Salmonella enterica subsp. enterica serovar Typhimurium]; type-I bGNAT [Salmonella enterica subsp. enterica serovar Typhimurium]; type-IV bGNAT [Bacillus subtilis]; YhiQ (formerly) [Salmonella enterica subsp. enterica serovar Typhimurium]